# DNA-directed RNA polymerase holoenzyme complex, SigmaE variant
Organism: Escherichia coli K-12
Complex Portal accession: CPX-4885
Also called: DNA-directed RNA polymerase holoenzyme complex, extra-cytoplasmic stress response variant; DNA-directed RNA polymerase holoenzyme complex, Sigma24 variant
Assembly: Heterohexamer

Catalyzes the transcription of RNA from an DNA template by acting as a nucleotidyl transferase that polymerizes ribonucleotides at the 3-prime end of an RNA transcript. Five subunits, rpoA/alpha, rpoB/beta, rpoC/beta-prime and rpoZ/omega form the catalytic core. To initiate promoter specific DNA transcription, the core enzyme has to bind a sigma factor, which helps to direct the polymerase to specific promoters. rpoE transcribes genes involved in envelope stress response, responding to extracellular stress and the resulting disruption of proteins in the outer membrane or periplasm leading to an accumulation of misfolded and/or mis-translocated outer membrane proteins or lipopolysaccharide within the periplasm. Induces biofilm formation and appears to play a role in the virulence of some pathogenic strains.

Properties: The RNAP holoenzyme structure resembles a crab claw with two pincers that generating a cleft for template DNA entry into the enzyme active site, located at the bottom of the cleft. The rpoC subunit forms one pincer, the clamp, and the rpoB subunit forms the other pincer. The clamp changes its position by moving between open and closed states. The formation of the alpha dimer is the first step in RNAP biogenesis and it acts as a scaffold for assembling the two largest subunits beta and beta-prime. One of the alpha subunits binds only to the beta subunit while the second alpha subunit largely contacts the beta-prime subunit but also makes minor contacts with the beta subunit. The omega subunit is the last component to assemble into the core complex and and binds mainly to the beta-prime subunit. The active site is formed by two double-psi beta-barrel domains, one from each of the rpoB and rpoC subunits.

Gene Ontology: DNA-templated transcription, initiation (GO:0006352); regulation of DNA-templated transcription, initiation (GO:2000142); cytosolic DNA-directed RNA polymerase complex (GO:0000345); DNA binding (GO:0003677); DNA-directed 5'-3' RNA polymerase activity (GO:0003899); submerged biofilm formation (GO:0090605); cellular response to cell envelope stress (GO:0036460)

Components:
- magnesium(2+) (CHEBI:18420), 1 copy
- zinc(2+) (CHEBI:29105), 2 copies
- rpoA (DNA-directed RNA polymerase subunit alpha, UniProt P0A7Z4), 2 copies
- rpoZ (DNA-directed RNA polymerase subunit omega, UniProt P0A800), 1 copy
- rpoC (DNA-directed RNA polymerase subunit beta', UniProt P0A8T7), 1 copy
- rpoB (DNA-directed RNA polymerase subunit beta, UniProt P0A8V2), 1 copy
- rpoE (ECF RNA polymerase sigma-E factor, UniProt P0AGB6), 1 copy

EC: 2.7.7.6
Rhea reactions: RHEA:21248
PDB structures: 3lu0
EMDB maps: EMD-9792
Evidence: physical interaction evidence used in manual assertion (ECO:0000353); wwpdb:6jbq
References: PMID 30109846, PMID 28666008